Pathway figure: Function of podocyte injury is closely related to morphological changes
Paper: Research Progress on the Pathological Mechanisms of Podocytes in Diabetic Nephropathy. Lili Zhang, et al. J Diabetes Res. 2020;2020:7504798. PMC7368941, F6
Candidate Homo sapiens genes, from OCR of the figure and alias matching: SIRT1, MTOR, ULK1, ULK2
Candidate Mus musculus genes, from OCR of the figure and alias matching: Sirt1, Mtor, Ulk1, Ulk2

Caption: The function of podocyte injury is closely related to morphological changes. HG inhibits podocyte autophagy and promotes podocyte hypertrophy by activating the mTOR signaling pathway. HG inhibits podocyte autophagy and promotes podocyte apoptosis by inhibiting AMPK and activating ROS signaling.
